2-oxoglutarate ferredoxin oxidoreductase subunit delta
KEGG ortholog K00176
Symbol: korD, oorD
EC: 1.2.7.3

Reactions catalysed
- 2 Reduced ferredoxin + Succinyl-CoA + CO2 + 2 H+ <=> 2 Oxidized ferredoxin + 2-Oxoglutarate + CoA (R01197)

Pathways
- Citrate cycle (TCA cycle) (map00020)
- Carbon fixation pathways in prokaryotes (map00720)
- Metabolic pathways (map01100)
- Biosynthesis of secondary metabolites (map01110)
- Microbial metabolism in diverse environments (map01120)
- Carbon metabolism (map01200)
- 2-Oxocarboxylic acid metabolism (map01210)

Modules
- Citrate cycle (TCA cycle, Krebs cycle) (M00009)
- Citrate cycle, second carbon oxidation, 2-oxoglutarate => oxaloacetate (M00011)
- Reductive citrate cycle (Arnon-Buchanan cycle) (M00173)
- Incomplete reductive citrate cycle, acetyl-CoA => oxoglutarate (M00620)

Functional classification
- Enzymes > 1. Oxidoreductases > 1.2  Acting on the aldehyde or oxo group of donors > 1.2.7  With an iron-sulfur protein as acceptor > 1.2.7.3  2-oxoglutarate synthase
- Enzymes of 2-oxocarboxylic acid metabolism [br01601.html] > 2-Oxoacid oxidizing enzymes

Cross-references
- COG: COG1144
- GO: 0047553

References
- Hughes NJ et al. Helicobacter pylori porCDAB and oorDABC genes encode distinct pyruvate:flavodoxin and 2-oxoglutarate:acceptor oxidoreductases which mediate electron transport to NADP. J Bacteriol 180:1119-28 (1998) PMID:9495749
